Automatic matches of the figure's words to Homo sapiens gene names (unchecked): HGF, MST1R, ROR1, CD44, EGFR, GAB1, GRB2, CTNNB1, STAT3, MTOR

Caption: HGF/c-MET signaling pathway. Abbreviations: MET = mesenchymal–epithelial transition; HGF = Hepatocyte Growth Factor. RAS = Rat sarcoma virus proteins. BRAF = serine/threonine-protein kinase B-Raf (v-Raf murine sarcoma viral oncogene homolog B); MEK = Mitogen-activated protein kinase kinase; ERK = Extracellular signal-regulated kinases. SOS = Son of sevenless protein (also called guanine nucleotide exchange factor); Shc = Src Homology 2 Domain-Containing (adaptor protein). Grb2 = Growth factor receptor-bound protein 2; Gab1 = GRB2-associated-binding protein 1. STAT3 = signal transducer and activator of transcription 3. PIK3 = Phosphatidylinositol 3-kinases; AKT = Protein-kinase B (also called PKB); NF-kB = nuclear factor kappa-light-chain-enhancer of activated B cells; mTOR = mammalian target of rapamycin; RTKs = Receptor Tyrosine kinase pathways; MST1R = Macrophage-stimulating protein receptor 1; ROR1 = Receptor tyrosine kinase-like orphan receptor 1; EGFR = Epidermal growth factor; VEGFR = Vascular endothelial growth factor; HER2 = human epidermal growth factor receptor 2. Created with BioRender.com (accessed on 1 August 2023).
Paper: MET in Non-Small-Cell Lung Cancer (NSCLC): Cross ‘a Long and Winding Road’ Looking for a Target. Gianluca Spitaleri, et al. Cancers (Basel). 2023 Oct;15(19):4779. PMC10571577, F1
Pathway figure: HGF/c-MET signaling pathway
